2 reactions in ModelSEED biochemistry, ordered through shared intermediates.

1. (R)-Mevalonate:NAD+ oxidoreductase (CoA-acetylating) (rxn01500): 2 NAD + CoA + Mevalonic acid <=> 2 NADH + 2 H+ + HMG-CoA. EC 1.1.1.88; dG'0 3.8 +/- 0.6 kcal/mol (eQuilibrator)
2. (S)-3-hydroxy-3-methylglutaryl-CoA acetoacetate-lyase (acetyl-CoA-forming) (rxn00991): HMG-CoA <=> Acetyl-CoA + Acetoacetate. EC 4.1.3.4; dG'0 -2.8 +/- 0.7 kcal/mol (eQuilibrator)

Name of this MetaCyc pathway: mevalonate degradation
Classes: Carboxylate Degradation; Degradation/Utilization/Assimilation